MNXR201881: reaction in the MetaNetX namespace

Reaction: (E)-4-coumaroyl-CoA + (2R,3S)-piscidate = cimicifugate K + CoA
Mass and charge balanced.

The same reaction in each source database:
- Rhea 73319: (2R,3S)-piscidate + (E)-4-coumaroyl-CoA = cimicifugate K + CoA
